Category: Juvenile arthritis
Organism: Homo sapiens
Source: DisGeNet, disease

Members (129):
- ACP3, ACRBP, ADCY7, ALOX12, ANKRD9, AOPEP, APOBEC3A, AQP9, AREG, AVL9, B4GALT5, BEND2, BLTP3B, BTG1, BTG3, C2orf88, C8B, C9orf72, CALD1, CAMSAP1, CD14, CD83, CD8B, CLU, CMTM2, CREM, CTLA4, CTTN, CXCL1, CXCR2, CXCR4, DAPK1, DDIT3, DUSP1, DUSP2, DUSP4, DYSF, EGF, EGR1, ELF2, ETNK1, ETV6, FAM20A, FAXDC2, FCGR1A, FCHSD2, FOS, FOSB, FOSL2, FOXP1
- GADD45A, GMPR, GNG11, GP1BB, H2AC4, H2BC7, HBEGF, HERPUD2, HSPA6, IGF1R, IL1RN, ITGA2B, ITGB5, JMJD1C, JUN, KAT6B, KCNJ15, KLF4, KRAS, LILRA5, LPP, MAD1L1, MAFF, MAML2, MAP2, MAPK1, MEX3C, MIR22HG, MS4A4A, MSN, MTSS1, MYZAP, NDEL1, NR4A2, NR4A3, NRG1, OLR1, OSM, PACSIN2, PCYT1B, PER1, PGM5, PLAUR, PLK2, PLOD2, PROS1, R3HDM2, RASGEF1B, RBM47, RERE
- RHOBTB1, RNF103, SH3BGRL2, SIK1, SIPA1L1, SLC11A1, SLC22A16, SLC2A3, SMAD3, STAB1, STAT3, STIM1, TCF7L2, TFDP1, TFPI, THBS1, TNFAIP6, TNFAIP8, TNFRSF10C, TNIK, TREML1, TTLL5, TUBB2A, UBE2E1, UBE3C, WASF3, WWOX, ZFAND3, ZFC3H1